MYBPC3: pathway-derived functional interactions
Reactome functional interaction network. Organism: Homo sapiens.

MYBPC3 is acted on by [catalysis, same complex, shared input] MYH3, MYH6, MYH8, MYL1, MYL2, MYL3, MYL4.
MYBPC3 is functionally linked, without direction, to [same complex] ACTN2, ACTN3, DES, DMD, NEB, TCAP, TMOD1, TNNC1, TNNC2, TNNI1, TNNI2, TNNI3, TNNT1, TNNT2, TNNT3, TPM1, TPM2, TPM3, TPM4, TTN, VIM.